MNXR198919: reaction in the MetaNetX namespace

Reaction: Decaprenylphosphoryl-beta-D-arabinofuranose + phosphate = Decaprenylphosphoryl-beta-D-5-phosphoarabinofuranose + H2O
Not balanced or not checked.
Compounds:
- Decaprenylphosphoryl-beta-D-arabinofuranose (MNXM1372588; biggM:decda_tb)
- phosphate (MNXM9; chebi:43474), HO4P, charge -2, SMILES [H]OP(=O)([O-])[O-]
- Decaprenylphosphoryl-beta-D-5-phosphoarabinofuranose (MNXM92248; biggM:decdpa_tb)
- H2O (WATER; mnx:WATER), H2O, charge 0, SMILES [H]O[H]

The same reaction in each source database:
- BiGG DCPDPP2: Phosphate + Decaprenylphosphoryl-beta-D-arabinofuranose = H2O H2O + Decaprenylphosphoryl-beta-D-5-phosphoarabinofuranose
